Ortholog: adenosine tuberculosinyltransferase
KEGG ortholog K15911
EC: 2.5.1.153

## Functional classification
- KEGG Orthology (KO) > Not Included in Pathway or Brite > Unclassified: metabolism > Enzymes with EC numbers
- Enzymes > 2. Transferases > 2.5  Transferring alkyl or aryl groups, other than methyl groups > 2.5.1  Transferring alkyl or aryl groups, other than methyl groups (only sub-subclass identified to date) > 2.5.1.153  adenosine tuberculosinyltransferase

## Genes in model organisms
- Mycobacterium tuberculosis H37Rv: Rv3378c

## References
- Layre E et al. Molecular profiling of Mycobacterium tuberculosis identifies tuberculosinyl nucleoside products of the virulence-associated enzyme Rv3378c. Proc Natl Acad Sci U S A 111:2978-83 (2014) doi:10.1073/pnas.1315883111
